Chorismate synthase (gene AROC, UniProt C4Z562, HMDBP12888); also called CS, 5-enolpyruvylshikimate-3-phosphate phospholyase

Organism: Lachnospira eligens ATCC 27750
EC: 4.2.3.5
Specific function: Catalyzes the anti-1,4-elimination of the C-3 phosphate and the C-6 proR hydrogen from 5-enolpyruvylshikimate-3-phosphate (EPSP) to yield chorismate, which is the branch point compound that serves as the starting substrate for the three terminal pathways of aromatic amino acid biosynthesis. This reaction introduces a second double bond into the aromatic ring system.
Domains: Chorismate_synt (PF01264)

Pathways:
Biosynthesis of amino acids (map01230); Biosynthesis of secondary metabolites (map01110); chorismate biosynthesis; Phenylalanine, tyrosine and tryptophan biosynthesis (map00400)

Associated metabolites:
D-Erythrose

Gene Ontology:
Biological process: cellular amino acid biosynthetic process; aromatic amino acid family biosynthetic process; chorismate biosynthetic process
Molecular function: chorismate synthase activity

References:
PMID 19321416